Organism: Homo sapiens
Source: Surfaceome, functional category of intercellular communication
Parent category: receptor

Members (1):
TRGC2

Category: tcr